Left side:
- octanoate (outside): CHEBI:25646; formula C8H15O2, charge -1; SMILES CCCCCCCC(=O)[O-]
- ATP [ATP(4−)] (inside): CHEBI:30616; formula C10H12N5O13P3, charge -4; SMILES Nc1ncnc2c1ncn2[C@@H]1O[C@H](COP(=O)([O-])OP(=O)([O-])OP(=O)([O-])[O-])[C@@H](O)[C@H]1O
- CoA [coenzyme A(4−)] (inside): CHEBI:57287; formula C21H32N7O16P3S, charge -4; SMILES CC(C)(COP(=O)([O-])OP(=O)([O-])OC[C@H]1O[C@@H](n2cnc3c(N)ncnc32)[C@H](O)[C@@H]1OP(=O)([O-])[O-])[C@@H](O)C(=O)NCCC(=O)NCCS
- H(+) [hydron] (outside): CHEBI:15378; formula H, charge 1; SMILES [H+]
Right side:
- octanoyl-CoA [octanoyl-CoA(4−)] (inside): CHEBI:57386; formula C29H46N7O17P3S, charge -4; SMILES CCCCCCCC(=O)SCCNC(=O)CCNC(=O)[C@H](O)C(C)(C)COP(=O)([O-])OP(=O)([O-])OC[C@H]1O[C@@H](n2cnc3c(N)ncnc32)[C@H](O)[C@@H]1OP(=O)([O-])[O-]
- AMP [adenosine 5'-monophosphate(2−)] (inside): CHEBI:456215; formula C10H12N5O7P, charge -2; SMILES Nc1ncnc2c1ncn2[C@@H]1O[C@H](COP(=O)([O-])[O-])[C@@H](O)[C@H]1O
- diphosphate [diphosphate(3−)] (inside): CHEBI:33019; formula HO7P2, charge -3; SMILES O=P([O-])([O-])OP(=O)([O-])O
- H(+) [hydron] (inside): CHEBI:15378; formula H, charge 1; SMILES [H+]
Reaction SMILES (left to right): CCCCCCCC(=O)[O-].NC1=NC=NC2=C1N=CN2[C@@H]1O[C@H](COP(=O)([O-])OP(=O)([O-])OP(=O)([O-])[O-])[C@@H](O)[C@H]1O.CC(C)(COP(=O)([O-])OP(=O)([O-])OC[C@H]1O[C@@H](N2C=NC3=C2N=CN=C3N)[C@H](O)[C@@H]1OP(=O)([O-])[O-])[C@@H](O)C(=O)NCCC(=O)NCCS.[H+]>>CCCCCCCC(=O)SCCNC(=O)CCNC(=O)[C@H](O)C(C)(C)COP(=O)([O-])OP(=O)([O-])OC[C@H]1O[C@@H](N2C=NC3=C2N=CN=C3N)[C@H](O)[C@@H]1OP(=O)([O-])[O-].NC1=NC=NC2=C1N=CN2[C@@H]1O[C@H](COP(=O)([O-])[O-])[C@@H](O)[C@H]1O.O=P([O-])([O-])OP(=O)([O-])O.[H+]
Status: approved, transport across a membrane, chemically balanced.

These participants make up RHEA:51824: octanoate(out) + ATP(in) + CoA(in) + H(+)(out) = octanoyl-CoA(in) + AMP(in) + diphosphate(in) + H(+)(in)
Specific form of: a fatty acid(out) + ATP(in) + CoA(in) + H(+)(out) = a fatty acyl-CoA(in) + AMP(in) + diphosphate(in) + H(+)(in) (RHEA:51580)
